Botanicals in Postmenopausal Osteoporosis
Botanicals in Postmenopausal Osteoporosis. Wojciech Słupski, et al. Nutrients. 2021 May;13(5):1609. PMC8151026, F3

Schematic diagram representing the influence of isoflavones on proliferation, differentiation and activity of osteoclasts and osteoblasts. BMP2—bone morphogenic protein 2, ER—oestrogen receptor, MAPK/ERK—mitogen-activated protein kinase/extracellular signal-regulated kinases signalling pathway, OPG—osteoprotegerin, Osx—Osteoblast-specific transcription factor Osterix, PI3K/Akt- phosphoinositide-3-kinase/serine-threonine kinase signalling pathway, —Receptor Activator for Nuclear Factor κB, RANKL—Receptor Activator for Nuclear Factor κB Ligand, Runx2—Runt-related transcription factor 2, ↑—increased, ↓—decreased, (-)—inhibited, (+)—activated

Candidate Homo sapiens genes, from OCR of the figure and alias matching: BTF3P11, TNFRSF11B, TNFSF11, TNFRSF11A, WNT1, WNT2, WNT2B, WNT3, WNT3A, WNT4, WNT6, WNT7A, WNT7B, WNT8A, WNT8B, WNT9A, WNT9B, WNT10A, WNT10B, WNT11, WNT16, WNT5A, WNT5B, BMP2, SMAD1, SMAD4, SMAD5, SMAD6, SMAD7, SMAD9, SMAD2, SMAD3, RUNX2, EPHB2, MAPK1, MAPK3, MAPK11, MAPK12, MAPK13, MAPK14, MAPK8, MAPK9, MAPK10, AKT1, AKT2, AKT3, PIK3CA, PIK3CB, PIK3CD, PIK3CG, PIK3R3, PIK3R4, PIK3R5, PIK3R6, PIK3R1, PIK3R2
